Hypothetical mechanism of PDGFRB induced cataractogenesis
Hyperactive PDGFRβ signaling induces cataractogenesis via TGFβ and STAT5-IGF1. Jesse J. Reardon, et al. Dev Biol. 2025 Dec;528(NA). PMC13217716, F6

Hyperactivation of PDGFRβ leads to an upregulation of TGFβ, which leads to increased Wnt/β-catenin and SMAD2 signaling. PDGFRβ signaling also induces increased expression and hyper-phosphorylation of STAT5, which subsequently induces overexpression of IGF1 and SOCS2. Each pathway is predicted to increase cataractogenesis through proliferation, ECM modulation, and fibrosis. Created in BioRender. Banthin, E. (2025) https://BioRender.com/eghtjio

Text mining of the figure suggests these Homo sapiens genes: CTNNB1, SMAD2, IGF1, SOCS2
Text mining of the figure suggests these Mus musculus genes: Ctnnb1, Smad2, Igf1, Socs2
